Organism: Homo sapiens

Components:
- RBX1 (E3 ubiquitin-protein ligase RBX1, UniProt P62877)
- CUL2 (Cullin-2, UniProt Q13617)
- ELOC (Elongin-C, UniProt Q15369)
- ELOB (Elongin-B, UniProt Q15370)
- FEM1C (Protein fem-1 homolog C, UniProt Q96JP0)

EC: 2.3.2.27
Reactome: R-HSA-8863196
Evidence: biological system reconstruction evidence based on inference from background scientific knowledge used in manual assertion (ECO:0005547)
References: PMID 33398170, PMID 27222660, PMID 22649776, PMID 29779948

Complex: FEB1C-Elongin C-Elongin B E3 ubiquitin ligase complex
Complex Portal accession: CPX-2219
Also called: CRL2(FEM1C) complex; CBC(FEM1C) complex

E3 ubiquitin ligase complex which targets degradation signals (degrons) within the C-termini of substrate proteins in a pathway termed destruction via C-end degrons (DesCEND). The C-degron is generally a motif of fewer than ten residues C-degrons ending with -K/R-X1-2-R (X denotes any residue) and can be present in full-length proteins, truncated proteins or proteolytically cleaved forms.Targets include the C-degrons of nucleotide exchange factor SIL1 (Q9H173) and olfactory receptor 51B2 (Q9Y5P1).

Properties: The cullin protein (CUL2) acts as an assembly factor that provides a scaffold for assembly of a RING box-domain protein (RBX1), the adaptor subunits (ELOB and ELOC) and a substrate receptor (FEM1C) which in turn recognize specific substrate proteins for ubiquitination.

Gene Ontology: Cul2-RING ubiquitin ligase complex (GO:0031462); ubiquitin-dependent protein catabolic process via the C-end degron rule pathway (GO:0140627); ubiquitin protein ligase activity (GO:0061630)